ZFAND2B: innate immunity interactions
Curated in InnateDB. Organism: Homo sapiens.

- ZFAND2B interacts with GLUL (physical association). anti tag coimmunoprecipitation, epithelial cell, embryonic kidney cell line, PMID 26186194
- ZFAND2B interacts with HIST1H1A (physical association). anti tag coimmunoprecipitation, epithelial cell, embryonic kidney cell line, PMID 26186194
- ZFAND2B interacts with PAAF1 (physical association). anti tag coimmunoprecipitation, epithelial cell, embryonic kidney cell line, PMID 26186194
- ZFAND2B interacts with PSMC3 (physical association). anti tag coimmunoprecipitation, epithelial cell, embryonic kidney cell line, PMID 26186194
- ZFAND2B interacts with PSMC5 (physical association). anti tag coimmunoprecipitation, epithelial cell, embryonic kidney cell line, PMID 26186194
- ZFAND2B interacts with PSMC6 (physical association). anti tag coimmunoprecipitation, epithelial cell, embryonic kidney cell line, PMID 26186194
- ZFAND2B interacts with PSMD10 (physical association). anti tag coimmunoprecipitation, epithelial cell, embryonic kidney cell line, PMID 26186194
- ZFAND2B interacts with PSMD6 (physical association). anti tag coimmunoprecipitation, epithelial cell, embryonic kidney cell line, PMID 26186194
- ZFAND2B interacts with RAD50 (physical association). anti tag coimmunoprecipitation, epithelial cell, embryonic kidney cell line, PMID 26186194
- ZFAND2B interacts with UBB (physical association). anti tag coimmunoprecipitation, epithelial cell, embryonic kidney cell line, PMID 26186194